Complex: SPR, tetrahydrobiopterin biosynthesis complex
Organism: Homo sapiens
Complex Portal accession: CPX-26768
Also called: Sepiapterin reductase complex; BH4 biosynthesis complex
Assembly: Homodimer

Catalyzes the final one or two reductions in tetrahydrobiopterin (BH4) biosynthesis to form 5,6,7,8-tetrahydrobiopterin (CHEBI:15372). BH4 is an essential cofactor for multiple enzymes, including all three isoforms of nitric oxide synthase, aromatic amino acid hydroxylases involved in the biosynthesis of dopamine (CHEBI:18243), serotonin (CHEBI:28790), and epinephrine, and phenylalanine hydroxylase, which converts phenylalanine to tyrosine. Through its role in BH4 production, complex contributes to neurotransmission, blood pressure regulation, immune function, and amino acid metabolism. GCH1 (CPX-26764) initiates the biosynthesis through conversion of GTP to dihydroneopterin triphosphate. Dihydroneopterin triphosphate is subsequently converted to 6-pyruvoyltetrahydropterin by 6-pyruvoyltetrahydropterin synthase (CPX-26765); PTS is then stereo-specifically reduced by this complex to BH4.

Properties: Adopts a homodimeric alpha-beta fold, with each monomer containing a central seven‑stranded beta‑sheet flanked by alpha‑helices. The dimer interface is stabilized by a four‑helix bundle formed by helices from each subunit. NADPH binds in a conserved pocket, and the active site includes an aspartate residue that positions pterin substrates for stereospecific reduction supporting SPR’s function as an NADPH‑dependent oxidoreductase in tetrahydrobiopterin (BH4) biosynthesis.

Gene Ontology: nitric oxide biosynthetic process (GO:0006809); tetrahydrobiopterin biosynthetic process (GO:0006729); sepiapterin reductase (NADP+) activity (GO:0004757); oxidoreductase complex (GO:1990204)

Components:
- SPR (Sepiapterin reductase, UniProt P35270), 2 copies

Disease: Dystonia, DOPA-responsive, due to sepiapterin reductase deficiency (DRDSPRD, [612716]): a form of DOPA-responsive dystonia. In the majority of cases, patients manifest progressive psychomotor retardation, dystonia and spasticity. Cognitive anomalies are also often present. The disease is due to severe dopamine and serotonin deficiencies in the central nervous system caused by a defect in tetrahydrobiopterin (BH4) synthesis. Dystonia is defined by the presence of sustained involuntary muscle contractions, often leading to abnormal postures.
EC: 1.1.1.153
Rhea reactions: RHEA:32627, RHEA:18953
PDB structures: 4Z3K, 4XWY, 4J7X, 4HWK, 1Z6Z, 6I6F, 6I6C, 7DSF, 6I79, 6I6V, 6I6T, 6I6P
Evidence: physical interaction evidence used in manual assertion (ECO:0000353); wwpdb:4J7U
References: PMID 37237903, PMID 32744952, PMID 9405351